Cacna1h (MGI:MGI:1928842)
GO-CAM causal activity model. Organism: Mus musculus.

Annotated activities:
- Cacna1h has low voltage-gated calcium channel activity [PMID 9670923]
- Cacna1h has protein binding; input Cav3; occurs in cardiac muscle cell; occurs in ventricle cardiac muscle [PMID 21084288]
Other statements:
- Cacna1h (located in caveola (part of ventricle cardiac muscle; part of cardiac muscle cell)) [PMID 21084288]
- Cacna1h (located in sarcolemma (part of ventricle cardiac muscle; part of cardiac muscle cell)) [PMID 21084288]
- Cacna1h (part of voltage-gated calcium channel complex) [PMID 9670923]